Ndufaf3 (MGI:MGI:1913956)
Organism: Mus musculus
Type: Gene Ontology causal activity model

Annotated activities:
- Ndufaf3 has no recorded molecular function [GO_REF:0000015]
Other statements:
- Ndufaf3 (located in mitochondrion) [PMID 18614015]